Enzyme: 21S rRNA (uridine2791-2'-O)-methyltransferase
EC 2.1.1.168
Class: Transferases > Transferring one-carbon groups > Methyltransferases
Systematic name: S-adenosyl-L-methionine:21S rRNA (uridine2791-2'-O-)-methyltransferase
Also called: MRM2 (gene name); mitochondrial 21S rRNA methyltransferase; mitochondrial rRNA MTase 2

Reaction:
- S-adenosyl-L-methionine + uridine2791 in 21S rRNA = S-adenosyl-L-homocysteine + 2'-O-methyluridine2791 in 21S rRNA

Substrates:
- S-adenosyl-L-methionine; uridine2791 in 21S rRNA

Products:
- S-adenosyl-L-homocysteine; 2'-O-methyluridine2791 in 21S rRNA

Comment:
- The enzyme catalyses the methylation of uridine2791 of mitochondrial 21S rRNA.

Orthologs:
- 21S rRNA (uridine2791-2'-O)-methyltransferase (MRM2, K15508): budding yeast MRM2

History:
- EC 2.1.1.168 created 2010

References:
- Pintard L et al. MRM2 encodes a novel yeast mitochondrial 21S rRNA methyltransferase. EMBO J 21:1139-47 (2002) PMID:11867542
